One subsystem of iCHOv1, a genome-scale metabolic model of Cricetulus griseus: 33 reactions and 20 genes.

1. Alpha-amylase, extracellular (strch1 -> strch2)
   8 H2O + Starch, structure 1 (1,6-{7[1,4-Glc], 4[1,4-Glc]}) → 8 D-Glucose + Starch, structure 2 (1,6-{2[1,4-Glc], [1,4-Glc]})  (extracellular space)
   Genes: LOC100766318 or LOC100767001

2. Alpha-Amylase
   H2O + Maltotetraose ⇌ D-Glucose + Maltotriose  (extracellular space)
   Genes: LOC100766318 or LOC100767001

3. Alpha-Amylase, EC 3.2.1.20, 3.2.1.74
   H2O + Maltopentaose ⇌ D-Glucose + Maltotetraose  (extracellular space)
   Genes: LOC100766318 or LOC100767001

4. Alpha-Amylase, EC 3.2.1.20
   H2O + Maltohexaose ⇌ D-Glucose + Maltopentaose  (extracellular space)
   Genes: LOC100766318 or LOC100767001

5. Alpha-Amylase, EC 3.2.1.20
   H2O + Maltoheptaose ⇌ D-Glucose + Maltohexaose  (extracellular space)
   Genes: LOC100766318 or LOC100767001

6. Alpha-Amylase
   Maltodecaose + H2O ⇌ Maltononaose + D-Glucose  (extracellular space)
   Genes: LOC100766318 or LOC100767001

7. Maltodextrin glucosidase (maltotriose), extracellular, EC 3.2.1.20
   H2O + Maltotriose → D-Glucose + Maltose  (extracellular space)
   Genes: Mgam

8. Alpha-glucosidase, extracellular, EC 3.2.1.20
   H2O + Maltose → 2 D-Glucose  (extracellular space)
   Genes: Mgam

9. Oligo-1,6-glucosidase (strch2 ->strch3), extracellular
   H2O + Starch, structure 2 (1,6-{2[1,4-Glc], [1,4-Glc]}) → D-Glucose + Maltose  (extracellular space)
   Genes: Si

10. Alpha-amylase, extracellular (glygn2 -> glygn4)
   Glycogen, structure 2 (glycogenin-1,6-{7[1,4-Glc], 4[1,4-Glc]}) + 8 H2O → 8 D-Glucose + Glycogen, structure 4 (glycogenin-1,6-{2[1,4-Glc], [1,4-Glc]})  (extracellular space)
   Genes: LOC100766318 or LOC100767001

11. Oligo-1,6-glucosidase (glygn4 -> glygn5), extracellular
   Glycogen, structure 4 (glycogenin-1,6-{2[1,4-Glc], [1,4-Glc]}) + H2O → D-Glucose + Glycogen, structure 5 (glycogenin-2[1,4-Glc])  (extracellular space)
   Genes: Si

12. Glucoamylase, extracellular (glygn5 -> malt)
   Glycogen, structure 5 (glycogenin-2[1,4-Glc]) + H2O → Tyr-194 of apo-glycogenin protein (primer for glycogen synthesis) + Maltose  (extracellular space)
   Genes: Mgam

13. Maltodextrin glucosidase (maltotriose), lysosome, EC 3.2.1.20
   H2O + Maltotriose → D-Glucose + Maltose  (lysosome)
   Genes: Gaa

14. Alpha-glucosidase, lysosomal, EC 3.2.1.20
   H2O + Maltose → 2 D-Glucose  (lysosome)
   Genes: Gaa

15. RE0944
   H2O + Maltoheptaose ⇌ D-Fructose + Maltohexaose  (cytosol)

16. Alpha-Amylase
   H2O + Maltotetraose ⇌ D-Fructose + Maltotriose  (cytosol)

17. RE0926
   H2O + Maltopentaose ⇌ D-Fructose + Maltotetraose  (cytosol)

18. RE0935
   H2O + Maltohexaose ⇌ D-Fructose + Maltopentaose  (cytosol)

19. Alpha-Amylase
   Maltodecaose + H2O ⇌ Maltononaose + D-Fructose  (cytosol)

20. Maltodextrin glucosidase (maltotriose), EC 3.2.1.20
   H2O + Maltotriose → D-Glucose + Maltose  (cytosol)
   Genes: Ganc

21. Alpha glucosidase, EC 3.2.1.20
   H2O + Maltose → 2 D-Glucose  (cytosol)
   Genes: Ganc

22. UDPglucose 6-dehydrogenase, EC 1.1.1.22
   H2O + 2 NAD+ + UDPglucose → 3 H+ + 2 NADH + UDP-D-glucuronate  (cytosol)
   Genes: LOC100767827

23. UDP-glucose glucophosphohydrolase, EC 3.6.1.8, 3.6.1.45, 3.6.1.9
   H2O + UDPglucose → D-Glucose 1-phosphate + 2 H+ + UMP  (cytosol)
   Genes: Enpp1 or Enpp3 or Enpp2

24. Glucose-1,6-bisphosphate synthase
   3-Phospho-D-glyceroyl phosphate + D-Glucose 1-phosphate → 3-Phospho-D-glycerate + D Glucose 1 6 bisphosphate + H+  (cytosol)
   Genes: Pgm2l1

25. Alpha,alpha-trehalase, EC 3.2.1.28
   H2O + Trehalose → 2 D-Glucose  (cytosol)

26. Alpha,alpha-trehalase, EC 3.2.1.28
   H2O + Trehalose → 2 D-Glucose  (extracellular space)
   Genes: Treh

27. UDPglucose pyrophosphohydrolase Pyrimidine metabolism / Starch and sucrose metabolism EC:3.6.1.45, EC 3.6.1.8, 3.6.1.9
   H2O + UDPglucose → D-Glucose 1-phosphate + 2 H+ + UMP  (extracellular space)

28. Glycogen phosphorylase (glygn2 -> dxtrn)
   Glycogen, structure 2 (glycogenin-1,6-{7[1,4-Glc], 4[1,4-Glc]}) + 3 Phosphate → Phosphorylase-limit dextrin (glycogenin-1,6{4[1,4-Glc], 4[1,4-Glc]}) + 3 D-Glucose 1-phosphate  (cytosol)
   Genes: Pygl or Pygb or Pygm

29. Glycogen debranching enzyme
   Phosphorylase-limit dextrin (glycogenin-1,6{4[1,4-Glc], 4[1,4-Glc]}) + H2O → D-Glucose + Glycogen, structure 3 (glycogenin-7[1,4-Glc])  (cytosol)
   Genes: Agl

30. Glycogen phosphorylase (amyls -> glc-D)
   Glycogen, structure 3 (glycogenin-7[1,4-Glc]) + 7 Phosphate → Tyr-194 of apo-glycogenin protein (primer for glycogen synthesis) + 7 D-Glucose 1-phosphate  (cytosol)
   Genes: Pygl or Pygb or Pygm

31. Glycogenin self-glucosylation
   Tyr-194 of apo-glycogenin protein (primer for glycogen synthesis) + 8 UDPglucose → Primed glycogenin (glycogenin-8[1,4-Glc]) + 8 H+ + 8 UDP  (cytosol)
   Genes: (Gyg1 and Gys2) or (Gyg1 and Gys1)

32. Glycogen synthase (ggn -> glygn1)
   Primed glycogenin (glycogenin-8[1,4-Glc]) + 3 UDPglucose → Glycogen, structure 1 (glycogenin-11[1,4-Glc]) + 3 H+ + 3 UDP  (cytosol)
   Genes: (Gyg1 and Gys2) or (Gyg1 and Gys1)

33. 1,4-alpha-glucan branching enzyme (glygn1 -> glygn2)
   Glycogen, structure 1 (glycogenin-11[1,4-Glc]) → Glycogen, structure 2 (glycogenin-1,6-{7[1,4-Glc], 4[1,4-Glc]})  (cytosol)
   Genes: Gbe1

Subsystem: STARCH AND SUCROSE METABOLISM